MNXR162784: State transition energy transfer (Allophycocyanin to PSI ChlA Qy)

Reaction: 10 Allocyanobilin (phycobilisome core) (MNXM1092553) + 9 Photosystem I excited chlorophyll A, Qy band (long wavelength) (MNXM1092694) + Photon energy loss (heat/fluorescence) (MNXM1093977) = 10 Excited allocyanobilin (phycobilisome core) (MNXM1092554) + 9 Chlorophyll a (MNXM736583)
Not balanced or not checked.
Compounds:
- Allocyanobilin (phycobilisome core) (MNXM1092553; biggM:allocy)
- Photosystem I excited chlorophyll A, Qy band (long wavelength) (MNXM1092694; biggM:chla_qy1_exc)
- Photon energy loss (heat/fluorescence) (MNXM1093977; biggM:pho_loss)
- Excited allocyanobilin (phycobilisome core) (MNXM1092554; biggM:allocy_exc)
- Chlorophyll a (MNXM736583; biggM:cholphya)

The same reaction in each source database:
- BiGG STACPSI (State transition energy transfer (Allophycocyanin to PSI ChlA Qy)): Allocyanobilin (phycobilisome core) + 0.9 Photosystem I excited chlorophyll A, Qy band (long wavelength) + 0.1 Photon energy loss (heat/fluorescence) = 0.9 Chlorophyll a + Excited allocyanobilin (phycobilisome core)
